Burimamide
KEGG compound C07448

## Properties
  Formula: C9H16N4S
  Exact mass: 212.1096
  Mol weight: 212.32

## Pathways
  Histamine H2/H3 receptor agonists/antagonists (map07227)

## Comment
  H2-receptor antagonist

## Cross-references
  CAS: 34970-69-9
  PubChem: 9651
  ChEBI: 3221
  NIKKAJI: J161.437A
